UACA (uveal autoantigen with coiled-coil domains and ankyrin repeats)
Signalling relations curated in SPIKE. Organism: Homo sapiens.

- Interacts with: NFKBIE (Y2H) [PMID 14743216, 17145710]; REL (Y2H) [PMID 17145710]; MAP3K3 (Y2H) [PMID 14743216, 17145710]; GRB2 (Y2H) [PMID 17145710]